Relations of Homo sapiens PROS1 in Comparative Toxicogenomics Database, through Pathway Commons
Gene-to-gene relations here were derived automatically, often by joining two papers through a shared chemical. They need not mean that one gene acts on the other.

PROS1 has its expression controlled by NOG [PMID 27188386]; TGFB1 [PMID 30165855].
PROS1 has its state changed by SLC8A1 [PMID 10329968, 23896426].
PROS1 is affected by 1-naphthyl isothiocyanate [PMID 27344345]; 17alpha-ethynylestradiol [PMID 8950781, 11720199, 11994571, 12618251, 14551147, 15288212 and 4 more]; 17beta-estradiol [PMID 12730085, 19484750, 19619570, 30165855]; 2,2',4,4'-Tetrabromodiphenyl ether [PMID 19095052]; 2,3,7,8-tetrachlorodibenzodioxine [PMID 18796159, 19619570, 26290441, 34747641]; 5-aza-2'-deoxycytidine [PMID 23300844]; N(alpha)-methyl-L-tryptophan [PMID 31054353]; Resveratrol [PMID 20926118]; Tungsten carbide [PMID 20105288]; acrolein [PMID 32699268]; all-trans-retinoic acid [PMID 21934132, 33167477]; alpha-pinene [PMID 32699268]; aristolochic acid A [PMID 33212167]; benzo[a]pyrene [PMID 27901495]; benzo[a]pyrene diol epoxide I [PMID 20382639]; bisphenol A [PMID 21786754, 25181051, 29275510, 30903817]; butanal [PMID 26079696]; cadmium atom [PMID 35301059]; cisplatin [PMID 23300844]; cobalt atom [PMID 20105288]; copper(II) sulfate [PMID 19549813]; cyclosporin A [PMID 19770486, 20106945, 25562108, 27344345, 27989131, 33631201]; deoxynivalenol [PMID 31863870, 35307453]; desogestrel [PMID 11442481]; dicrotophos [PMID 28302478].
PROS1 is affected by dienogest [PMID 15288212]; dorsomorphin [PMID 27188386]; doxorubicin [PMID 29803840]; entinostat [PMID 26272509, 27188386]; folic acid [PMID 21867686]; genistein [PMID 20926118]; gestodene [PMID 8950781, 11720199, 11994571, 12618251, 12730085, 15669648 and 1 more]; isotretinoin [PMID 20436886]; levonorgestrel [PMID 12618251, 14551147]; methotrexate [PMID 17400583]; nickel atom; nickel sulfate [PMID 22714537]; norgestimate [PMID 12618251]; ozone [PMID 32699268]; paracetamol [PMID 22230336, 27761495, 29067470]; perfluorooctanoic acid [PMID 26879310]; phenethyl isothiocyanate [PMID 26678675]; phenobarbital [PMID 19159669]; phenylmercury acetate [PMID 26272509, 27188386]; polychlorobiphenyl [PMID 21334430]; potassium chromate [PMID 22714537]; quercetin [PMID 21632981]; raloxifene hydrochloride [PMID 15850603, 16202731]; silicon dioxide [PMID 25895662]; sunitinib [PMID 31533062].
PROS1 is affected by tamoxifen [PMID 12492585, 15850603]; temozolomide [PMID 31758290]; tert-butyl hydroperoxide [PMID 15336504]; testosterone enanthate [PMID 8585008]; thapsigargin [PMID 22378314, 29453283]; trichostatin A [PMID 24935251]; tunicamycin [PMID 22378314]; valproic acid [PMID 23179753, 24383497, 26272509, 27188386, 29154799]; vitamin K [PMID 10706868]; volatile organic compound [PMID 32699268].